Sodium channel subunit beta-2 (gene SCN2B, UniProt O60939, HMDBP09081, locus 11q23)

Organism: Homo sapiens
Location: Membrane; Single-pass type I membrane protein
General function: Involved in voltage-gated sodium channel activity
Specific function: Crucial in the assembly, expression, and functional modulation of the heterotrimeric complex of the sodium channel. The subunit beta-2 causes an increase in the plasma membrane surface area and in its folding into microvilli. Interacts with TNR may play a crucial role in clustering and regulation of activity of sodium channels at nodes of Ranvier
Domains: V-set (PF07686)

Associated metabolites:
Sodium; Zonisamide (PMID 20025128, 18433351, 20001433, 14704463, 19948168, 15511691, 19557119)

Gene Ontology:
Component: cell part; membrane

References:
PMID 15489334, PMID 12975309, PMID 9295116, PMID 9887383